Curated chemical-gene interactions, Comparative Toxicogenomics Database
Organism: Homo sapiens

Effects on cell and tissue processes:
- the compound inhibits the reaction [[1,1-bis(4-hydroxyphenyl)-2,2-dichloroethylene affects cellular calcium ion homeostasis] which results in increased import of Calcium], in Spermatozoa, Intracellular Space (PMID 32508751)
- the compound inhibits the reaction [[bisphenol A diglycidyl ether affects cellular calcium ion homeostasis] which results in increased import of Calcium], in Spermatozoa, Intracellular Space (PMID 32508751)
- the compound inhibits the reaction [[bisphenol AF affects cellular calcium ion homeostasis] which results in increased import of Calcium], in Spermatozoa, Intracellular Space (PMID 32508751)
- the compound inhibits the reaction [[bisphenol B affects cellular calcium ion homeostasis] which results in increased import of Calcium], in Spermatozoa, Intracellular Space (PMID 32508751)
- the compound inhibits the reaction [[Progesterone affects cellular calcium ion homeostasis] which results in increased import of Calcium], in Spermatozoa, Intracellular Space (PMID 32508751)

Compound: RU 1968 (MeSH C104063)
